Curated chemical-gene interactions, Comparative Toxicogenomics Database
Organism: Platichthys flesus

Interactions in context:
- [the compound co-treated with Diuron co-treated with isoproturon] results in decreased expression of AMBP mRNA (PMID 16532367)
- [the compound co-treated with Diuron co-treated with isoproturon] results in increased expression of APOA1 mRNA (PMID 16532367)
- [the compound co-treated with Diuron co-treated with isoproturon] results in increased expression of APOH mRNA (PMID 16532367)
- [the compound co-treated with Diuron co-treated with isoproturon] results in increased expression of ATP6 mRNA (PMID 16532367)
- [the compound co-treated with Diuron co-treated with isoproturon] results in increased expression of BCP mRNA (PMID 16532367)
- [the compound co-treated with Diuron co-treated with isoproturon] results in increased expression of BETATUB56D mRNA (PMID 16532367)
- [the compound co-treated with Diuron co-treated with isoproturon] results in increased expression of CFL1 mRNA (PMID 16532367)
- [the compound co-treated with Diuron co-treated with isoproturon] results in increased expression of COX1 mRNA (PMID 16532367)
- [the compound co-treated with Diuron co-treated with isoproturon] results in increased expression of COX2 mRNA (PMID 16532367)
- [the compound co-treated with Diuron co-treated with isoproturon] results in increased expression of COX3 mRNA (PMID 16532367)
- [the compound co-treated with Diuron co-treated with isoproturon] results in increased expression of EEF1D mRNA (PMID 16532367)
- [the compound co-treated with Diuron co-treated with isoproturon] results in decreased expression of EEF2 mRNA (PMID 16532367)
- [the compound co-treated with Diuron co-treated with isoproturon] results in increased expression of ELOC mRNA (PMID 16532367)
- [the compound co-treated with Diuron co-treated with isoproturon] results in decreased expression of FGB mRNA (PMID 16532367)
- [the compound co-treated with Diuron co-treated with isoproturon] results in decreased expression of FGG mRNA (PMID 16532367)
- [the compound co-treated with Diuron co-treated with isoproturon] results in decreased expression of GAPDH mRNA (PMID 16532367)
- [the compound co-treated with Diuron co-treated with isoproturon] results in increased expression of GSN mRNA (PMID 16532367)
- [the compound co-treated with Diuron co-treated with isoproturon] results in increased expression of HBB mRNA (PMID 16532367)
- [the compound co-treated with Diuron co-treated with isoproturon] results in decreased expression of MHC mRNA (PMID 16532367)
- [the compound co-treated with Diuron co-treated with isoproturon] results in increased expression of ND1 mRNA (PMID 16532367)
- [the compound co-treated with Diuron co-treated with isoproturon] results in increased expression of NDUFB1 mRNA (PMID 16532367)
- [the compound co-treated with Diuron co-treated with isoproturon] results in increased expression of PGLYRP1 mRNA (PMID 16532367)
- [the compound co-treated with Diuron co-treated with isoproturon] results in decreased expression of PRSS2 mRNA (PMID 16532367)
- [the compound co-treated with Diuron co-treated with isoproturon] results in decreased expression of PVALB mRNA (PMID 16532367)
- [the compound co-treated with Diuron co-treated with isoproturon] results in decreased expression of PVALB3 mRNA (PMID 16532367)
- [the compound co-treated with Diuron co-treated with isoproturon] results in increased expression of RPL10 mRNA (PMID 16532367)
- [the compound co-treated with Diuron co-treated with isoproturon] results in decreased expression of RPL13A mRNA (PMID 16532367)
- [the compound co-treated with Diuron co-treated with isoproturon] results in decreased expression of RPL19 mRNA (PMID 16532367)
- [the compound co-treated with Diuron co-treated with isoproturon] results in increased expression of RPL22 mRNA (PMID 16532367)
- [the compound co-treated with Diuron co-treated with isoproturon] results in decreased expression of RPL23 mRNA (PMID 16532367)
- [the compound co-treated with Diuron co-treated with isoproturon] results in decreased expression of RPL24 mRNA (PMID 16532367)
- [the compound co-treated with Diuron co-treated with isoproturon] results in decreased expression of RPL28 mRNA (PMID 16532367)
- [the compound co-treated with Diuron co-treated with isoproturon] results in increased expression of RPL6 mRNA (PMID 16532367)
- [the compound co-treated with Diuron co-treated with isoproturon] results in decreased expression of RPL7 mRNA (PMID 16532367)
- [the compound co-treated with Diuron co-treated with isoproturon] results in increased expression of RPL9 mRNA (PMID 16532367)
- [the compound co-treated with Diuron co-treated with isoproturon] results in decreased expression of RPLP2 mRNA (PMID 16532367)
- [the compound co-treated with Diuron co-treated with isoproturon] results in decreased expression of RPS13 mRNA (PMID 16532367)
- [the compound co-treated with Diuron co-treated with isoproturon] results in decreased expression of RPS18 mRNA (PMID 16532367)
- [the compound co-treated with Diuron co-treated with isoproturon] results in decreased expression of RPS19 mRNA (PMID 16532367)
- [the compound co-treated with Diuron co-treated with isoproturon] results in decreased expression of RPS2 mRNA (PMID 16532367)
- [the compound co-treated with Diuron co-treated with isoproturon] results in decreased expression of RPS20 mRNA (PMID 16532367)
- [the compound co-treated with Diuron co-treated with isoproturon] results in decreased expression of RPS25 mRNA (PMID 16532367)
- [the compound co-treated with Diuron co-treated with isoproturon] results in increased expression of RPS3A mRNA (PMID 16532367)
- [the compound co-treated with Diuron co-treated with isoproturon] results in increased expression of RPS4 mRNA (PMID 16532367)
- [the compound co-treated with Diuron co-treated with isoproturon] results in decreased expression of RPS7 mRNA (PMID 16532367)
- [the compound co-treated with Diuron co-treated with isoproturon] results in increased expression of RPS8 mRNA (PMID 16532367)
- [the compound co-treated with Diuron co-treated with isoproturon] results in increased expression of TF mRNA (PMID 16532367)
- [the compound co-treated with Diuron co-treated with isoproturon] results in decreased expression of TM1 mRNA (PMID 16532367)
- [the compound co-treated with Diuron co-treated with isoproturon] results in increased expression of TM2D3 mRNA (PMID 16532367)
- [the compound co-treated with Diuron co-treated with isoproturon] results in decreased expression of TNNT3 mRNA (PMID 16532367)

Compound: Atrazine (MeSH D001280)
